Olfr632 (MGI:MGI:3030466)
GO-CAM causal activity model. Organism: Mus musculus.

Annotated activities:
- Or51ai2 acts causally upstream of or within G protein-coupled receptor signaling pathway [PMID 14611657]
- Or51ai2 acts causally upstream of or within sensory perception of smell [PMID 14611657]
- Or51ai2 has olfactory receptor activity [PMID 14611657]
Other statements:
- Or51ai2 (located in membrane) [PMID 14611657]